One subsystem of OptFlux repository model iCyj826, a genome-scale metabolic model of an organism that the file does not name: 1 reaction and 1 gene.
The model file names no subsystems; reactions are grouped by the subsystem or pathway that their identifiers have in BiGG, VMH, KEGG or MetaCyc, so a group may be only a fragment of its pathway.

- NADP + Hg <=> H+ + NADPH + Hg2+ in the cytosol. Hg:NADP+ oxidoreductase (EC 1.16.1.1), encoded by Cyan7822_3808.

Subsystem: phenylmercury acetate degradation